CDC42 effector proteins
Organism: Homo sapiens
Source: HGNC, mainclass

Members (5):
- CDC42EP1, CDC42EP2, CDC42EP3, CDC42EP4, CDC42EP5